Candidate Homo sapiens genes, from OCR of the figure and alias matching: PDK1, PTEN, DEPTOR, EIF4E, CDK6, CDK4, IRS1

Caption: The effects of mTOR inhibition are shown. It can be noted that mTOR inhibition causes cell proliferation arrest by cyclin D diminished synthesis and ER target genes down-regulation.
Paper: Sequential or Concomitant Inhibition of Cyclin-Dependent Kinase 4/6 Before mTOR Pathway in Hormone-Positive HER2 Negative Breast Cancer: Biological Insights and Clinical Implications. Giulia Occhipinti, et al. Front Genet. 2020;11:349. PMC7174681, FIGURE 3
Pathway figure: Effects of mTOR inhibition are shown
